Transport systems of one family in the Transporter Classification Database (Putative transport proteins).

Uncharacterized protein of 274 aas and 6TMSs
  Example: Uncharacterized protein of Parachlamydia acanthamoebae (F8KZP8) [Chlamydia]
  Protein: F8KZP8 - Uncharacterized protein - Parachlamydia acanthamoebae (strain UV7) - 6 TMS

Uncharacterized protein of 342 aas and 6TMSs
  Example: Uncharacterized protein of Parachlamydia pneumoniae (Q9K1X6) [Chlamydia]
  Protein: Q9K1X6 - Putative uncharacterized protein - Chlamydia pneumoniae - 6 TMS

This is The 6 TMS Chlamydial Protein (C6P) Family (TC 9.B.53).